# Cardiac phospholamban complex
Organism: Mus musculus
Complex Portal accession: CPX-55
Also called: cardiac PLB complex; cardiac PLN complex
Assembly: Homopentamer

The cardiac PLN complex is a homopentamer found in the sarcoplasmic reticulum (SR) membrane of the cardiomyocytes and acts as a regulator of intracellular calcium levels. Therefore, cardiac PLN is a main determinant of muscle contraction and relaxation. In the unphosphorylated form PLN inhibits the sarco(endo)plasmic reticulum calcium ATPase (SERCA), a membrane protein responsible for the pumping most of the calcium from the cytoplasm to the SR, thereby causing a relaxation of myofibrils.

Properties: The cardiac PLN homopentamer is composed of 5 PLN monomers. The architecture of the complex resembles that of a channel, which is consistent with the theory that PLN could also function as an ion channel.

Gene Ontology: negative regulation of calcium-transporting ATPase activity (GO:1901895); regulation of cardiac muscle cell contraction (GO:0086004); calcium channel regulator activity (GO:0005246); regulation of calcium ion transport (GO:0051924)

Components:
Pln (Phospholamban, UniProt P61014), 5 copies

Ligands: Sarcoplasmic/endoplasmic reticulum calcium ATPase 1 (O14983); Sarcoplasmic/endoplasmic reticulum calcium ATPase 2 (P16615).
Evidence: biological system reconstruction evidence based on orthology evidence used in manual assertion (ECO:0005544)
References: PMID 26673394